Carotenoid biosynthesis in an unnamed organism
Subsystem of iKS1317 (BioModels BIOMD0000001087), a genome-scale metabolic model of an unnamed organism. It holds 1 reaction.
The model assigns no subsystems; reactions are grouped by the KEGG pathway of their KEGG reaction, so a group may be only a fragment of its pathway.

1. farnesyl-diphosphate:farnesyl-diphosphate farnesyltransferase (FRNDIT), EC 2.5.1.21
   2 Farnesyl diphosphate ⇌ Diphosphate + Presqualene diphosphate  (cytoplasm)
   KEGG R00702